Tlx3 (T cell leukemia, homeobox 3)
Mus musculus, TRRUST v2

Content: regulatory links found by sentence-based text mining and checked by hand

Activated targets (2):
- Drgx (dorsal root ganglia homeobox): PMID 25138281
- Ret (ret proto-oncogene): PMID 23804090

Targets, direction not stated (1):
- Pou4f1 (POU domain, class 4, transcription factor 1): PMID 18400903
